RAB3GAP2: innate immunity interactions
Curated in InnateDB. Organism: Homo sapiens.

- RAB3GAP2 interacts with Stat3 (physical association). pull down, epithelial cell, embryonic kidney cell line, PMID 24013128